# Fluometuron
KEGG compound C18853

Properties:
- Formula: C10H11F3N2O
- Exact mass: 232.0823
- Mol weight: 232.20

Classification:
- Pesticides > Pesticides > Herbicides > Phenylurea herbicides

Cross-references:
- CAS: 2164-17-2
- PubChem: 124489525
- ChEBI: 82012
